Left side:
- an N-acylethanolamine phosphate [N-acylethanolamine phosphate(2−)]: CHEBI:145497; formula C3H5NO5PR, charge -2; SMILES *C(=O)NCCOP(=O)([O-])[O-]
- H2O [water]: CHEBI:15377; formula H2O, charge 0; SMILES O
Right side:
- an N-acylethanolamine [N-acylethanolamine]: CHEBI:52640; formula C3H6NO2R, charge 0; SMILES *C(=O)NCCO
- phosphate [hydrogenphosphate]: CHEBI:43474; formula HO4P, charge -2; SMILES O=P([O-])([O-])O
Reaction SMILES (left to right): *C(=O)NCCOP(=O)([O-])[O-].[H]O[H]>>*C(=O)NCCO.O=P([O-])([O-])O
Status: approved, chemically balanced.

Literature: PMID:16938887

These participants make up RHEA:62172: an N-acylethanolamine phosphate + H2O = an N-acylethanolamine + phosphate
General form of 2 reaction(s):
- N-(5Z,8Z,11Z,14Z-eicosatetraenoyl)-ethanolamine phosphate + H2O = N-(5Z,8Z,11Z,14Z-eicosatetraenoyl)-ethanolamine + phosphate (RHEA:56532)
- N-(9Z-octadecenoyl)-ethanolamine phosphate + H2O = N-(9Z-octadecenoyl) ethanolamine + phosphate (RHEA:62160)
